microRNA: hsa-miR-1252-5p
Species: Mus musculus
Database: miRTarBase
Content: experimentally tested microRNA to target interactions; genes are those of the organism named

Weak evidence from HITS-CLIP聽, PMID 24038734 (1):
Igfbp4
